A lipid-related gene of Danio rerio (LIPID MAPS Proteome Database).

GO function: sialyltransferase activity (IEA)
GO process: protein glycosylation (IEA)
GO component: Golgi apparatus (IEA); integral component of membrane (IEA)
Domains: Glycosyl transferase, family 29

The entry described above is st6galnac4, ST6 (alpha-N-acetyl-neuraminyl-2,3-beta-galactosyl-1,3)-N-acetylgalactosaminide alpha-2,6-sialyltransferase 4 (Danio rerio).